Text mining of the figure suggests these Homo sapiens genes: PRKAG2, PRKAG1, MAP1LC3A, PRKAG3, PRKAA1, PRKAA2, PIK3C3, PRKAB2, ULK1, MTOR, PRKAB1, ATG7

Caption: Overview of autophagy. Cellular stresses, including reactive oxygen or reactive nitrogen species (ROS, RNS), or nutritional/energetic stress activate AMP-activated protein kinase (AMPK) and inhibit mammalian target of rapamycin (mTOR) to signal autophagy through Atg1. Once initiated, Beclin-1 and VPS34, a class I phosphatidylinositol 3-kinase, trigger downstream events leading to activation of the first of two ubiquitin-like pathways. First, Atg12 is activated similarly to ubiquitin by Atg7, an E1-like enzyme, which then transfers it to Atg10, an E2-like enzyme, which then conjugates it to lysine 130 of Atg5. The Atg5/Atg12 conjugate then complexes with a homodimer of Atg16, and the complex assembles on a membrane structure termed the phagophore. This event is a prerequisite for the second ubiquitin-like pathway, which involves the cleavage of the terminal Cys residue of Atg8 (LC3) by Atg4, a cysteine protease, which exposes a terminal glycine residue. Atg4 is redox regulated and appears to upregulate autophagy in the face of oxidative stress. Atg4 in conjunction with Atg7 facilitates conjugation of LC3 onto phosphatidylethanolamine in the lipid bilayer of the membrane. The cup-shaped phagophore is recruited to engulf targets via adaptor proteins such as p62, which binds ubiquitinated protein aggregates and LC3. The growing ends of the phagophore eventually meet and fuse to enclose the target within the double-membrane structure of the autophagosome. At this point Atg12/5/16L are released, and the autophagosome fuses with a lysosome; fusion and degradation of contents requires acidification, which is mediated by the vacuolar proton ATPase (VPATPase); lysosomal enzymes such as cathepsins, and lipases have pH optima well below 6.0. The entire process of formation and destruction occurs on a time-scale of minutes. PIP3, phosphatidylinositol 3,4,5-trisphosphate.
Paper: Autophagy in health and disease. 5. Mitophagy as a way of life. Roberta A. Gottlieb, et al. Am J Physiol Cell Physiol. 2010 Aug;299(2):C203-C210. PMC2928637, Fig. 1
Pathway figure: Overview of autophagy
